Diet can directly or indirectly alter glucose metabolism
Dietary intervention as a therapeutic for cancer. Mami Morita, et al. Cancer Sci. 2021 Feb;112(2):498-504. PMC7893991, F3

Diet can directly or indirectly alter glucose metabolism. Insulin activates PI3K, which stimulates both glucose uptake and other tumorigenic pathways. Treatment with a PI3K inhibitor causes hyperglycemia due to systemic blockade of insulin action, leading to hypersecretion of insulin from the pancreas. High levels of circulating insulin reactivate PI3K in tumor cells. These feedback mechanisms result in resistance of tumor cells to PI3K inhibition. A ketogenic diet suppresses insulin levels and antagonizes the resistance to PI3K inhibitors. FMD, fasting‐mimetic diet; IGF‐1, Insulin‐like growth factor 1; PI3K, phosphoinositide 3‐kinase. Note that fructose is protumorigenic. Mannose accumulates as mannose‐6‐phosphate (M6P) catalyzed by hexokinase and then inhibits various metabolic pathways, including glycolysis, the TCA cycle, and the pentose‐phosphate pathway (see text for details)

Text mining of the figure suggests these Homo sapiens genes: IGF1
